Bentazone: biotransformation pathway (enviPath, EAWAG-SOIL)

Bentazone degradation in soil is mainly characterized by incorporation into the organic soil structure with tight binding to fulvic acids, humic acids and humines. The overall understanding on the route of degradation of bentazone in soil was confirmed by the studies performed according to the newest guidelines and analytical techniques. The major route of degradation in soil is formation of bound residues with tight incorporation into all fractions of the organic soil matrix (up to 64% of the applied radioactivity distributed between fulvic acids, humic acids and humins after 120 days). First metabolisation step is assumed to be hydroxylation of the phenyl-moiety. The resulting 6- or 8-OH-bentazones are then quickly incorporated into the humic substances. Mineralization reached 8% within 120 days. Minor pathways were the methylation and halogenation (prevailing chlorination, but also bromination) of the active ingredient. Both reactions are known to be performed by soil microorganisms. All those metabolites occurred only in minor amounts in soil. Since N-methyl-bentazone was the only metabolite which slightly exceeded 5% of applied radioactivity in two consecutive soil samplings, it is considered for further environmental risk assessments according to new guidance documents introduced since last Annex I inclusion. No other peak exceeded 4% in any of the new bentazone studies (including soil photolysis).